Curated chemical-gene interactions, Comparative Toxicogenomics Database
Organism: Coturnix japonica

The compound results in increased expression of mRNA:
- RARB (PMID 9786419)

Compound: 3,4-didehydroretinoic acid (MeSH C064742)
